Regulator: PRDM1 (PR/SET domain 1)
Species: Homo sapiens
Database: CollecTRI2
Regulator class: DNA-binding transcription factor
Content: signed links from curated resources and from text mining of abstracts (ExTRI2); counts in brackets are statements of an increase or a decrease

Activated targets (49):
- ZBTB20 (zinc finger and BTB domain containing 20): ExTRI2; PMID 24711583
- SNAI1 (snail family transcriptional repressor 1): ExTRI2; PMID 23054396
- HEPHL1 (hephaestin like 1): ExTRI2 (4 up, 0 down); PMID 22278826, 28179525, 25410866
- IGHD (immunoglobulin heavy constant delta): ExTRI2; PMID 26779602
- KRT10 (keratin 10): ExTRI2; PMID 30197274
- TIGIT (T cell immunoreceptor with Ig and ITIM domains): ExTRI2; PMID 31022697
- XBP1 (X-box binding protein 1): ExTRI2, GEREDB (9 up, 3 down); PMID 16824134, 12150891, 26779600, 16532968, 19380033, 15345222, 23220434, 18192112 and 5 more
- GZMB (granzyme B): ExTRI2, GEREDB (6 up, 1 down); PMID 17182561, 27704586, 30051906, 31924474, 36189800
- KLF2 (KLF transcription factor 2): ExTRI2 (2 up, 0 down); PMID 35572579
- CD69 (CD69 molecule): ExTRI2; PMID 35389518
- AREG (amphiregulin): ExTRI2 (3 up, 0 down); PMID 32958255
- CHUK (component of inhibitor of nuclear factor kappa B kinase complex): ExTRI2; PMID 30131810
- TAS1R1 (taste 1 receptor member 1): ExTRI2; PMID 36973489
- EOMES (eomesodermin): ExTRI2; PMID 28827827, 34798898
- TOX (thymocyte selection associated high mobility group box): ExTRI2; PMID 33513276
- MCL1 (MCL1 apoptosis regulator, BCL2 family member): ExTRI2; PMID 18089822
- IL17F (interleukin 17F): CytReg; PMID 26750311
- ADGRG1 (adhesion G protein-coupled receptor G1): ExTRI2; PMID 27184850
- IL10 (interleukin 10): ExTRI2, CytReg (40 up, 3 down); PMID 21378976, 28012163, 30722992, 33351782, 36181686, 28732506, 28586108, 24796719 and 24 more
- BCL2 (BCL2 apoptosis regulator): ExTRI2 (2 up, 1 down); PMID 34261294, 31311517, 23955076
- FOXP3 (forkhead box P3): ExTRI2 (5 up, 2 down); PMID 35572579, 30759395, 31722202, 29698799
- CSF2 (colony stimulating factor 2): ExTRI2, CytReg (3 up, 0 down); PMID 26750311
- TFAP2C (transcription factor AP-2 gamma): ExTRI2 (2 up, 0 down); PMID 21564135, 26751055, 19776388, 34864442
- TNFRSF17 (TNF receptor superfamily member 17): ExTRI2, GEREDB (6 up, 0 down); PMID 20339926, 23220434, 25347333
- EEIG1 (estrogen-induced osteoclastogenesis regulator 1): ExTRI2; PMID 32741026
- NFATC1 (nuclear factor of activated T cells 1): ExTRI2 (4 up, 3 down); PMID 33199235, 24590765, 32116686, 26601423, 35069572, 34661337, 22249448
- EZH2 (enhancer of zeste 2 polycomb repressive complex 2 subunit): ExTRI2; PMID 32533097
- LGALS1 (galectin 1): ExTRI2; PMID 23616571, 18802059
- MNDA (myeloid cell nuclear differentiation antigen): ExTRI2; PMID 22116829
- CD274 (CD274 molecule): ExTRI2 (2 up, 0 down); PMID 36509766
- SDC1 (syndecan 1): ExTRI2, GEREDB (2 up, 0 down); PMID 9687529, 8168136, 32360559
- ELL2 (elongation factor for RNA polymerase II 2): ExTRI2; PMID 26779602
- PMAIP1 (phorbol-12-myristate-13-acetate-induced protein 1): ExTRI2, NTNU Curated (2 up, 0 down); PMID 20530581
- SCML4 (Scm polycomb group protein like 4): ExTRI2 (2 up, 0 down); PMID 37828860, 37610617
- HAVCR2 (hepatitis A virus cellular receptor 2): ExTRI2; PMID 35975204
- JCHAIN (joining chain of multimeric IgA and IgM): ExTRI2 (3 up, 0 down); PMID 8168136, 10508273, 25347333
- IKZF3 (IKAROS family zinc finger 3): ExTRI2; PMID 26823144
- GATA3 (GATA binding protein 3): ExTRI2 (2 up, 0 down); PMID 32399548
- NOS2 (nitric oxide synthase 2): ExTRI2; PMID 37908369
- IL23R (interleukin 23 receptor): ExTRI2; PMID 26750311
- CTLA4 (cytotoxic T-lymphocyte associated protein 4): ExTRI2; PMID 31722202
- MRGPRF (MAS related GPR family member F): ExTRI2; PMID 30907723
- IL33 (interleukin 33): ExTRI2; PMID 35927251
- MAD2L2 (mitotic arrest deficient 2 like 2): ExTRI2; PMID 37094431
- SLAMF7 (SLAM family member 7): ExTRI2 (2 up, 0 down); PMID 26310579
- KLRD1 (killer cell lectin like receptor D1): ExTRI2; PMID 35572579
- USP22 (ubiquitin specific peptidase 22): ExTRI2; PMID 36509766
- CCL3L1 (C-C motif chemokine ligand 3 like 1): ExTRI2; PMID 34907035
- CDKN1A (cyclin dependent kinase inhibitor 1A): ExTRI2 (2 up, 0 down); PMID 26096175

Repressed targets (88):
- ABCB1 (ATP binding cassette subfamily B member 1): ExTRI2 (0 up, 2 down); PMID 34844236
- AICDA (activation induced cytidine deaminase): ExTRI2 (1 up, 3 down); PMID 26276871, 12150891, 18197815, 25123280
- AIM2 (absent in melanoma 2): ExTRI2; PMID 20421211, 22116829, 34521812
- ATF4 (activating transcription factor 4): ExTRI2; PMID 32027271, 32798401
- BCL2A1 (BCL2 related protein A1): ExTRI2; PMID 32986812
- BCL2L11 (BCL2 like 11): ExTRI2; PMID 18089822
- BCL6 (BCL6 transcription repressor): ExTRI2, NTNU Curated (2 up, 18 down); PMID 18684923, 20368579, 12953803, 33199235, 27435916, 26750311, 27539853, 29463002 and 10 more
- BMP5 (bone morphogenetic protein 5): ExTRI2 (0 up, 3 down); PMID 23054396
- CARTPT (CART prepropeptide): ExTRI2; PMID 36350986
- CCL2 (C-C motif chemokine ligand 2): ExTRI2, SIGNOR, CytReg (2 up, 4 down); PMID 19915049
- CCL8 (C-C motif chemokine ligand 8): ExTRI2, CytReg (1 up, 5 down); PMID 24477914
- CCR7 (C-C motif chemokine receptor 7): ExTRI2; PMID 35389518, 31722202
- CD27 (CD27 molecule): ExTRI2 (0 up, 2 down); PMID 24120360, 28827827
- CD4 (CD4 molecule): GEREDB; PMID 18370921
- CDH3 (cadherin 3): ExTRI2 (0 up, 2 down); PMID 29438669
- CHRD (chordin): GEREDB; PMID 15623803
- CIITA (class II major histocompatibility complex transactivator): ExTRI2, TRRUST, SIGNOR, GEREDB, DoRothEA_A (1 up, 21 down); PMID 16765445, 16982896, 17300840, 12626569, 11279146, 21216962, 22851713
- CSF1 (colony stimulating factor 1): ExTRI2; PMID 32493987
- CTSS (cathepsin S): ExTRI2 (0 up, 2 down); PMID 28692065
- CUL4A (cullin 4A): ExTRI2; PMID 26823144
- CXCL5 (C-X-C motif chemokine ligand 5): ExTRI2; PMID 30197274
- CXCL8 (C-X-C motif chemokine ligand 8): ExTRI2; PMID 30197274
- CXCR5 (C-X-C motif chemokine receptor 5): ExTRI2, NTNU Curated (1 up, 4 down); PMID 22406686, 27487330, 35069572, 31722202, 32634740, 12524387
- DDIT3 (DNA damage inducible transcript 3): ExTRI2; PMID 32027271, 32798401
- DHX38 (DEAH-box helicase 38): ExTRI2 (1 up, 1 down); PMID 16699504
- DNMT3A (DNA methyltransferase 3 alpha): ExTRI2; PMID 30759395
- ELL3 (elongation factor for RNA polymerase II 3): ExTRI2; PMID 28858629
- ERAP1 (endoplasmic reticulum aminopeptidase 1): ExTRI2; PMID 18025207
- ESR1 (estrogen receptor 1): ExTRI2, GEREDB (0 up, 4 down); PMID 19433448
- ETS1 (ETS proto-oncogene 1, transcription factor): ExTRI2; PMID 27704586
- FCER2 (Fc epsilon receptor II): SIGNOR (0 up, 3 down); PMID 11342629
- FOS (Fos proto-oncogene, AP-1 transcription factor subunit): ExTRI2, NTNU Curated (0 up, 4 down); PMID 18725523, 33731128, 17846422
- GCSAM (germinal center associated signaling and motility): ExTRI2, TRRUST (0 up, 5 down); PMID 21722313
- GLIS2 (GLIS family zinc finger 2): ExTRI2; PMID 21690554
- ID2 (inhibitor of DNA binding 2): ExTRI2; PMID 31300510
- ID3 (inhibitor of DNA binding 3): ExTRI2, NTNU Curated (0 up, 5 down); PMID 22057288, 12150891
- IDO1 (indoleamine 2,3-dioxygenase 1): ExTRI2; PMID 19828629
- IFNB1 (interferon beta 1): ExTRI2, CytReg, NTNU Curated (0 up, 12 down); PMID 15494505, 9887105, 24140069, 14985713, 18370921, 16708403
- IFNG (interferon gamma): ExTRI2, GEREDB, NTNU Curated (0 up, 11 down); PMID 18684923, 20944005, 22585398, 24190972, 38074197, 32986812
- IFNL1 (interferon lambda 1): ExTRI2, NTNU Curated (1 up, 4 down); PMID 22058416, 24140069
- IL17A (interleukin 17A): ExTRI2 (1 up, 4 down); PMID 23162130, 30282028, 26950239, 32986812, 30715262
- IL18 (interleukin 18): ExTRI2 (2 up, 1 down); PMID 27585668, 36403167
- IL1B (interleukin 1 beta): ExTRI2 (2 up, 2 down); PMID 35674135, 36403167, 37385228
- IL2 (interleukin 2): ExTRI2, GEREDB, NTNU Curated (0 up, 17 down); PMID 17182561, 22585398, 23129528, 24019486, 28732506, 32986812, 18725523, 27987522 and 4 more
- IL21 (interleukin 21): ExTRI2 (0 up, 3 down); PMID 28732506, 35503415
- IL2RA (interleukin 2 receptor subunit alpha): ExTRI2, GEREDB (2 up, 5 down); PMID 17182561, 24120360, 33145806
- IL6 (interleukin 6): ExTRI2, CytReg (0 up, 8 down); PMID 19915049, 30197274, 30483767, 32765503, 36403167, 35674135
- IL9 (interleukin 9): ExTRI2 (0 up, 2 down); PMID 30096391
- IRAK3 (interleukin 1 receptor associated kinase 3): ExTRI2; PMID 30131810
- IRF8 (interferon regulatory factor 8): ExTRI2 (2 up, 5 down); PMID 27435916, 32741026, 29463002, 20133620, 37732549, 31024321
- KCND3 (potassium voltage-gated channel subfamily D member 3): ExTRI2 (0 up, 5 down); PMID 33370445
- KLRG1 (killer cell lectin like receptor G1): ExTRI2; PMID 22057288
- LMO2 (LIM domain only 2): ExTRI2, TRRUST (0 up, 5 down); PMID 21722313
- LTA (lymphotoxin alpha): ExTRI2; PMID 20944005
- MAFB (MAF bZIP transcription factor B): ExTRI2 (0 up, 2 down); PMID 27189179, 20133620
- MAP3K5 (mitogen-activated protein kinase kinase kinase 5): ExTRI2; PMID 22723553
- MIR155HG (MIR155 host gene): ExTRI2 (0 up, 2 down); PMID 28468592
- MKI67 (marker of proliferation Ki-67): ExTRI2, TRRUST, NTNU Curated (0 up, 2 down); PMID 20530581
- MSC (musculin): ExTRI2; PMID 25070843
- MYC (MYC proto-oncogene, bHLH transcription factor): ExTRI2, TRRUST, SIGNOR, NTNU Curated, DoRothEA_A (0 up, 41 down); PMID 10713181, 12032779, 12626569, 11279146, 9110979, 30483767, 17877160, 12933588 and 17 more
- NFAT5 (nuclear factor of activated T cells 5): ExTRI2; PMID 17846422
- NLRP12 (NLR family pyrin domain containing 12): ExTRI2, NTNU Curated (0 up, 12 down); PMID 19234190, 27105524, 27585668, 34956178, 31276767
- NR5A2 (nuclear receptor subfamily 5 group A member 2): GEREDB; PMID 17923694
- OTX2 (orthodenticle homeobox 2): ExTRI2; PMID 25155555
- PAX5 (paired box 5): ExTRI2, SIGNOR (3 up, 22 down); PMID 12052884, 17977828, 12953803, 17682124, 19237549, 16532968, 32780801, 16954370 and 6 more
- PCNA (proliferating cell nuclear antigen): ExTRI2, TRRUST, NTNU Curated (0 up, 2 down); PMID 20530581
- PDCD1 (programmed cell death 1): ExTRI2 (0 up, 4 down); PMID 31811020, 28586108, 35975204
- PRKDC (protein kinase, DNA-activated, catalytic subunit): ExTRI2, GEREDB (0 up, 2 down); PMID 12150891
- PSMB10 (proteasome 20S subunit beta 10): ExTRI2; PMID 18025207
- PSMB8 (proteasome 20S subunit beta 8): ExTRI2, NTNU Curated (0 up, 2 down); PMID 18025207
- REL (REL proto-oncogene, NF-kB subunit): ExTRI2 (0 up, 2 down); PMID 30850343
- RHOA (ras homolog family member A): ExTRI2; PMID 36181686
- RSAD2 (radical S-adenosyl methionine domain containing 2): ExTRI2, GEREDB (0 up, 4 down); PMID 16849320
- S1PR1 (sphingosine-1-phosphate receptor 1): ExTRI2; PMID 35389518
- SCARNA20 (small Cajal body-specific RNA 20): ExTRI2; PMID 26530011
- SIRT2 (sirtuin 2): ExTRI2 (0 up, 2 down); PMID 37385228
- SOX2 (SRY-box transcription factor 2): ExTRI2 (0 up, 3 down); PMID 24527393
- SOX6 (SRY-box transcription factor 6): NTNU Curated; PMID 18535625
- SPIB (Spi-B transcription factor): ExTRI2; PMID 12150891
- STAT6 (signal transducer and activator of transcription 6): ExTRI2, GEREDB (0 up, 2 down); PMID 12150891
- TAPBP (TAP binding protein): ExTRI2; PMID 18025207
- TBX21 (T-box transcription factor 21): ExTRI2, NTNU Curated (0 up, 6 down); PMID 18684923, 27704586, 31300510, 32634740, 29698799
- TERC (telomerase RNA component): ExTRI2; PMID 28468592
- TNF (tumor necrosis factor): ExTRI2, NTNU Curated (0 up, 3 down); PMID 20944005
- TP53 (tumor protein p53): ExTRI2, NTNU Curated (0 up, 9 down); PMID 17264218, 24743655
- VSX2 (visual system homeobox 2): ExTRI2 (0 up, 3 down); PMID 20463215
- XRCC5 (X-ray repair cross complementing 5): ExTRI2; PMID 12150891
- XRCC6 (X-ray repair cross complementing 6): ExTRI2, GEREDB (0 up, 2 down); PMID 12150891

Targets with no sign in the literature, given a negative sign by the database's default rules (21):
- DUSP16 (dual specificity phosphatase 16): ExTRI2; PMID 17846422
- ATF6 (activating transcription factor 6): ExTRI2; PMID 26779600
- NPPB (natriuretic peptide B): ExTRI2; PMID 37339722
- MZB1 (marginal zone B and B1 cell specific protein): ExTRI2; PMID 30257949
- TNFSF9 (TNF superfamily member 9): ExTRI2; PMID 22143801
- BTN3A3 (butyrophilin subfamily 3 member A3): ExTRI2; PMID 20421211
- IL2RB (interleukin 2 receptor subunit beta): ExTRI2; PMID 33145806
- MEF2D (myocyte enhancer factor 2D): ExTRI2; PMID 32790649
- PTGS2 (prostaglandin-endoperoxide synthase 2): ExTRI2; PMID 37515773
- IRF7 (interferon regulatory factor 7): ExTRI2; PMID 30131810
- CD86 (CD86 molecule): ExTRI2; PMID 16798741
- MTOR (mechanistic target of rapamycin kinase): ExTRI2; PMID 26779600
- STAT1 (signal transducer and activator of transcription 1): ExTRI2; PMID 29321612
- SOX17 (SRY-box transcription factor 17): ExTRI2; PMID 31875561
- KLF4 (KLF transcription factor 4): ExTRI2; PMID 18953407
- SPI1 (Spi-1 proto-oncogene): ExTRI2; PMID 36509766
- CD19 (CD19 molecule): ExTRI2; PMID 12052884
- ZEB1 (zinc finger E-box binding homeobox 1): ExTRI2; PMID 22278826
- FCGR2B (Fc gamma receptor IIb): ExTRI2; PMID 22116829
- SP110 (SP110 nuclear body protein): ExTRI2; PMID 20421211
- BATF (basic leucine zipper ATF-like transcription factor): ExTRI2; PMID 32843533
